Relations of Homo sapiens COX7A1 in Recon X, through Pathway Commons
Pathway Commons derived these pairs by rule from the database's reactions. Any PMIDs belong to those reactions, and may not test the pair.

COX7A1 catalyses a step that follows the step catalysed by ALDH1B1 [PMID 10453733, 10869362, 11047755, 12241082]; ALDH2 [PMID 10453733, 10869362, 11047755, 12241082]; ALDH3A2 [PMID 10453733, 10869362, 11047755, 12241082]; ALDH7A1 [PMID 10453733, 10869362, 11047755, 12241082]; ALDH9A1 [PMID 10453733, 10869362, 11047755, 12241082]; CYB5D1 [PMID 10869362, 12241082, 18831974]; SUOX [PMID 10869362, 12241082, 14729666]; VNN1 [PMID 10453733, 10869362, 11047755, 12241082]; VNN2 [PMID 10453733, 10869362, 11047755, 12241082]; VNN3P [PMID 10453733, 10869362, 11047755, 12241082].
COX7A1 catalyses a step that precedes the step catalysed by ALDH1B1 [PMID 10453733, 10869362, 11047755, 12241082]; ALDH2 [PMID 10453733, 10869362, 11047755, 12241082]; ALDH3A2 [PMID 10453733, 10869362, 11047755, 12241082]; ALDH7A1 [PMID 10453733, 10869362, 11047755, 12241082]; ALDH9A1 [PMID 10453733, 10869362, 11047755, 12241082]; CYB5D1 [PMID 10869362, 12241082, 18831974]; SOD2 [PMID 9376114, 10869362, 12241082, 12649272]; SUOX [PMID 10869362, 12241082, 14729666]; VNN1 [PMID 10453733, 10869362, 11047755, 12241082]; VNN2 [PMID 10453733, 10869362, 11047755, 12241082]; VNN3P [PMID 10453733, 10869362, 11047755, 12241082].
COX7A1 controls consumption of ferrocytochrome c [PMID 10869362, 12241082].
COX7A1 controls production of ferricytochrome c [PMID 10869362, 12241082]; superoxide [PMID 10869362, 12241082].
COX7A1 is in a complex with COX4I1; COX4I2; COX5A; COX5B; COX6A1; COX6A2; COX6B1; COX6B2; COX6C; COX7A2; COX7A2L; COX7B; COX7B2; COX7C; COX8A; COX8C.